Guanidine
Mus musculus, Comparative Toxicogenomics Database, MeSH D019791

Interactions in context:
- Guanidine inhibits the reaction [SLC22A3 protein results in increased uptake of Tetraethylammonium] (PMID 10966924)
- SLC22A3 protein results in increased uptake of Guanidine (PMID 10966924)
